7-cyano-7-deazaguanine biosynthesis in Pectobacterium carotovorum subsp. carotovorum (strain PC1)

Class: Purine metabolism

Member: 7-cyano-7-deazaguanine synthase, gene queC (PC1_1055), UniProt C6DB62, EC 6.3.4.20
  7-carboxy-7-carbaguanine + NH4(+) + 2 ATP => 7-cyano-7-carbaguanine + 2 AMP + 2 diphosphate + 2 H(+) [RHEA:27982]
  7-carboxy-7-carbaguanine + ATP + H(+) => 7-carboxyadenylyl-7-carbaguanine + diphosphate [RHEA:85175]
  7-carboxyadenylyl-7-carbaguanine + NH4(+) => 7-amido-7-carbaguanine + AMP + 2 H(+) [RHEA:85179]
  7-amido-7-carbaguanine + ATP => 7-iminomethyladenylyl-7-carbaguanine + diphosphate [RHEA:85183]
  7-iminomethyladenylyl-7-carbaguanine => 7-cyano-7-carbaguanine + AMP + H(+) [RHEA:85187]
  Cofactors: Zn(2+)
  Evidence for the pathway: by sequence model
